Working model
Regeneration of axons in injured spinal cord by activation of bone morphogenetic protein/Smad1 signaling pathway in adult neurons. Pranav Parikh, et al. Proc Natl Acad Sci U S A. 2011 May 10;108(19):E99-E107. PMC3093464, Fig. 6

Working model. Age-dependent decline of the axon growth potential and the concurrent down-regulation of Smad1. A peripheral lesion rekindles the innate growth potential, whereas a central lesion in SCI does not lead to regeneration. Reactivating Smad1 either before or after SCI enhances the growth potential, thereby promoting axonal regeneration. y axis: relative neuronal regeneration capacity.

Text mining of the figure suggests these Homo sapiens genes: GDF3, GDF5, BMP7, BMP15, BMP3, BMP6, GDF2, BMP8B, GDF7, BMP2, BMP5, GDF1, BMP8A, BMP1, BMP4, GDF6, BMP10
